Protein Kinase CK2: Intricate Relationships within Regulatory Cellular Networks
Protein Kinase CK2: Intricate Relationships within Regulatory Cellular Networks. Teresa Nuñez de Villavicencio-Diaz, et al. Pharmaceuticals (Basel). 2017 Mar;10(1):27. PMC5374431

CK2-centered functional association network represented with the database STRING v10.0. (A) The network shows the top 50 human genes related to CK2 subunits CSNK2A1, CSNK2A2, and CSNK2B (number of nodes and edges: 53 and 369, respectively) based on neighborhood, experiments, text mining, and database sources. Briefly, the human CK2 subunits were searched in STRING by gene name using the multiple protein search functionality. The functional association network was then retrieved by selecting 50 as the maximum number of interactors to show from the first shell (step 1) and checking the mentioned interaction sources (these options are found within the “data settings” drop down menu); (B) A clone of network A with the red nodes representing proteins connected to deregulated pathways (KEGG pathway: hsa05200); (C) A network representation of the map: Pathways in cancer (KEGG pathway: hsa05200). The map was downloaded from the KEGG PATHWAY [] database (accessed 30 November 2016) and imported to Cytoscape with the CyKEGGParser v1.2.7 plugin []. A high-resolution image of this figure is also available in the .

Automatic matches of the figure's words to Homo sapiens gene names (unchecked): APEX1, CSNK2B, CHD3, NOLC1, APOE, CSNK2A1, SUPT16H, HDAC2, GAP43, CALM1, HDAC1, CTR9, TOP2A, GGA1, CTNNB1, NFKBIA, SNCA, TP53, SRF, SSRP1, SUDS3, SPIB, PTEN, HDAC3, HSP90AA1, PML, MAZ, MYC, DVL3, EIF3F, FOS, PACS1, PAF1, PAFAH1B1, UBC, DVL1, PTPN1, RELA, SEC63, SIN3A, DVL2, SAP18, JUN, SIRT1, RTF1, UBTF, LEO1, XRCC1, VAMP4, RNF7
